Source: MetaCyc pathway diagram

Processes:
1. his + β-alanine + ATP => H+ + ADP + phosphate + carnosine
   catalysed by: carnosine synthase; carnosine synthase 1

Pathway name: carnosine biosynthesis

Identifier: PWY66-420
